MNXR111830: R08275

Reaction: cyclophosphamide + H(+) + O2 + NADPH = 4-hydroxycyclophosphamide + NADP(+) + H2O
Mass and charge balanced.
Compounds:
- cyclophosphamide (MNXM147071; chebi:4027), C7H15Cl2N2O2P, charge 0, SMILES O=P1(N(CCCl)CCCl)NCCCO1
- H(+) (MNXM1; mnx:PROTON), H, charge 1, SMILES [H+]
- O2 (MNXM735438; chebi:15379), O2, charge 0, SMILES O=O
- NADPH (MNXM738702; chebi:57783), C21H26N7O17P3, charge -4, SMILES NC(=O)C1=CN([C@@H]2O[C@H](COP(=O)([O-])OP(=O)([O-])OC[C@H]3O[C@@H](N4C=NC5=C4N=CN=C5N)[C@H](OP(=O)([O-])[O-])[C@@H]3O)[C@@H](O)[C@H]2O)C=CC1
- 4-hydroxycyclophosphamide (MNXM2945; chebi:1864), C7H15Cl2N2O3P, charge 0, SMILES O=P1(N(CCCl)CCCl)NC(O)CCO1
- NADP(+) (MNXM5; chebi:58349), C21H25N7O17P3, charge -3, SMILES NC(=O)C1=CC=C[N+]([C@@H]2O[C@H](COP(=O)([O-])OP(=O)([O-])OC[C@H]3O[C@@H](N4C=NC5=C4N=CN=C5N)[C@H](OP(=O)([O-])[O-])[C@@H]3O)[C@@H](O)[C@H]2O)=C1
- H2O (WATER; mnx:WATER), H2O, charge 0, SMILES [H]O[H]
EC numbers: 1.14.14.-; 1.14.14.1 (unspecific monooxygenase)

The same reaction in each source database:
- KEGG R08275: Cyclophosphamide + NADPH + H+ + Oxygen <=> 4-Hydroxycyclophosphamide + NADP+ + H2O
- SABIO-RK 14203: H+ + NADPH + O2 + Cyclophosphamide = H2O + NADP+ + 4-Hydroxycyclophosphamide
- ModelSEED rxn11803 (R08275): NADPH + O2 + H+ + Cyclophosphamide anhydrous = H2O + NADP + 4-Hydroxycyclophosphamide
- ModelSEED rxn34323 (cytochrome P450, CYP711 clan  [SP:A8ITR3_CHLRE]; R_R08275_c; cytochrome P450, CYP711 clan [SP:A8ITR3_CHLRE]): NADPH + O2 + H+ + Cyclophosphamide anhydrous = H2O + NADP + 4-Hydroxycyclophosphamide
